References for 2.B.133. The cRGD-R9-PEG-PEI-Cholesterol Nano-Congugate Delivery System (rrPPC-NCDS) Family (TC 2.B.133)
============================================================

Zhang, H., K. Men, C. Pan, Y. Gao, J. Li, S. Lei, G. Zhu, R. Li, Y. Wei, and X. Duan. (2020). Treatment of Colon Cancer by Degradable rrPPC Nano-Conjugates Delivered STAT3 siRNA. Int J Nanomedicine 15: 9875-9890.